EC 4.4.1.11: methionine gamma-lyase (BRENDA) (part 1 of 5)
Reaction: L-methionine + H2O = methanethiol + NH3 + 2-oxobutanoate
Class: Lyases > Carbon-sulfur lyases > Carbon-sulfur lyases (only sub-subclass identified to date)
Synonyms: L-methioninase, lyase, methionine, methionine lyase, methioninase, methionine dethiomethylase, L-methionine gamma-lyase, methionine gamma-lyase, L-methionine-alpha-deamino-gamma-mercaptomethane-lyase, MGL, EhMGL2, METase, rMETase, EhMGL1, L-methionine-alpha-deamino-gamma-mercaptomethane lyase, methionine-gamma-lyase, YtjE, L-methionine gamma-lyase 1, methionine alpha,gamma-lyase, L-methionine-gamma-lyase, MGL1, MGL2, L-methionase, TvMGL1, TvMGL2, Fn1419, fer1MgL2, CalE6, sav7062, MdeA, MegL
BRENDA pathways: cysteine metabolism; methionine metabolism
KEGG pathways: Cysteine and methionine metabolism; Selenocompound metabolism; Sulfur metabolism
MetaCyc pathways: L-methionine degradation II; dimethyl sulfide biosynthesis from methionine; hydrogen sulfide biosynthesis II (mammalian); seleno-amino acid detoxification and volatilization I; seleno-amino acid detoxification and volatilization III

Esaki, N.; Takada, H.; Moriguchi, M.; Hatanaka, S.; Tanaka, H.; Soda, K. Mechanism-based inactivation of L-methionine gamma-lyase by L-2-amino-4-chloro-4-pentenoate (1989), Biochemistry, 28, 2111-2116.
Organisms: Pseudomonas putida
Cofactors: pyridoxal 5'-phosphate
Inhibitors (-): L-2-amino-4-chloro-4-pentenoate (complete inhibition at 5 mol per mol of tetramer enzyme)

Takada, H.; Esaki, N.; Tanaka, H.; Soda, K. The C3-N bond cleavage of 2-amino-3-(N-substituted-amino)-propionic acids catalyzed by L-mehtionine gamma-lyase (1988), Agric. Biol. Chem., 52, 2897-2901.
Organisms: Pseudomonas putida
Reaction and mechanism: L-methionine + H2O = methanethiol + NH3 + 2-oxobutanoate (cleavage of C-N bond in addition to C-S, C-Se and C-O bond at beta-position of amino acids by elimination and replacement reactions)
Substrates and products: DL-2-amino-3-(N-hydroxyethylamino)-propionic acid -> ethanolamine + NH3 + pyruvate; DL-2-amino-3-(N-methylamino)propionic acid -> methylamine + NH3 + pyruvate; L-methionine + H2O -> methanethiol + NH3 + 2-oxobutanoate; O-methyl-L-serine + H2O -> ?; Se-methylselenocysteine -> ?
Cofactors: pyridoxal 5'-phosphate
KM: 0.13 mM for Se-methyl-L-selenocysteine; 1.4 mM for S-methyl-L-cysteine; 2.3 mM for DL-amino-3-(N-methylamino)propionic acid; 2.8 mM for O-methyl-L-serine; 12.3 mM for DL-2-amino-3(N-hydroxyethyl)propionic acid

Nakayama, T.; Esaki, N.; Tanaka, H.; Soda, K. Chemical modification of cysteine residues of L-methionine gamma-lyase (1988), Agric. Biol. Chem., 52, 177-183.
Organisms: Pseudomonas putida
Substrates and products: L-methionine + H2O -> methanethiol + NH3 + 2-oxobutanoate
Inhibitors (-): L-norleucine; chemical modification by cyanylation
KM: values for native and cyanylated enzyme; 0.99 mM for L-methionine

Tanaka, H.; Esaki, N.; Yamamoto, T.; Soda, K. Purification and properties of methioninase from Pseudomonas ovalis (1976), FEBS Lett., 66, 307-311.
Organisms: Pseudomonas putida
Substrates and products: ethionine -> ?; S-methyl-L-cysteine + H2O -> pyruvate + NH3 + CH3SH
Cofactors: pyridoxal 5'-phosphate
KM: 0.43 mM for L-ethionine; 0.45 mM for L-ethionine; 0.77 mM for S-methyl-L-cysteine; 1.33 mM for L-methionine
Specific activity: 1.8 µmol/min/mg
Molecular weight: 180000 Da (gel filtration)
pH optimum: 8

Ito, S.; Nakamura, T.; Eguchi, Y. Purification and characterization of methioninase from Pseudomonas putida (1976), J. Biochem., 79, 1263-1272.
Organisms: Pseudomonas putida
Substrates and products: ethionine -> ?; not: D-methionine, 2-oxo-4-methylthiobutanoate, non-sulfur-containing amino acids
Inhibitors (-): HgCl2; hydroxylamine; iodoacetate (slightly); N-ethylmaleimide; p-chloromercuribenzoate; Semicarbazide; sulfhydryl inhibitors
KM: 0.31 mM for L-ethionine; 0.69 mM for S-methyl-L-cysteine; 1.58 mM for L-methionine
Molecular weight: 160000 Da (gel filtration)
pH optimum: 8.5
pH range: 6-9.5
pH stability: 4.1 (99% loss of activity after 24 h); 6-7.5 (stable for 24 h at 4°C)
Thermal stability: 20 °C (several days without loss of activity); 75 °C (30% loss of activity after 25 min)
Storage: 4°C or -20°C, 50-60% loss of activity within 7 days

Tanaka, H.; Esaki, N.; Soda, K. Properties of L-methionine gamma-lyase from Pseudomonas ovalis (1977), Biochemistry, 16, 100-106.
Organisms: Pseudomonas putida
Substrates and products: ethionine -> ?; L-methionine + H2O => methanethiol + NH3 + 2-oxobutanoate; S-methyl-L-cysteine + H2O => pyruvate + NH3 + CH3SH
Cofactors: pyridoxal 5'-phosphate (4 mol per mol of enzyme)
Inhibitors (-): carbonyl reagents; hydroxylamine; sulfhydryl inhibitors
Subunits: polymer (x * 40000, x * 48000, disc gel electrophoresis, guanidine hydrochloride)
Molecular weight: 40000 Da (x * 40000, x * 48000, disc gel electrophoresis, guanidine hydrochloride); 48000 Da (x * 40000, x * 48000, disc gel electrophoresis, guanidine hydrochloride); 173000 Da (sedimentation equilibrium method)
pH stability: 6.5-9 (50°C, 5 min, stable in pH-range)
Thermal stability: 50 °C (pH 6.5-9.0, stable, 5 min)
Stability: freezing and thawing, slight decrease in activity

Nakayama, T.; Esaki, N.; Lee, W.J.; Tanaka, I.; Tanaka, H.; Soda, K. Purification and properties of L-methionine gamma-lyase from Aeromonas sp. (1984), Agric. Biol. Chem., 48, 2367-2369.
Organisms: Aeromonas sp.
Substrates and products: ethionine -> ?
Cofactors: pyridoxal 5'-phosphate
Inhibitors (-): 5,5'-dithiobis(2-nitrobenzoic acid); HgCl2; N-ethylmaleimide; p-chloromercuribenzoate
Specific activity: 31 µmol/min/mg
Subunits: tetramer (4 * 41000, SDS-PAGE)
Molecular weight: 41000 Da (4 * 41000, SDS-PAGE); 149000 Da (gel filtration)
pH optimum: 8
pH stability: 6-9 (stable, at least 3 h)
Thermal stability: 60 °C (18% loss of activity, 5 min)

Nakayama, T.; Esaki, N.; Sugie, K.; Beresov, T.T.; Tanaka, H.; Soda, K. Purification of bacterial L-methionine gamma-lyase (1984), Anal. Biochem., 138, 421-424.
Organisms: Pseudomonas putida
Cofactors: pyridoxal 5'-phosphate
Specific activity: 20.4 µmol/min/mg
Subunits: tetramer (4 * 43000, SDS-PAGE)
Molecular weight: 43000 Da (4 * 43000, SDS-PAGE); 174000 Da (low-angle light-scattering method)
Storage: -20°C for several month without loss of activity

Tanaka, H.; Esaki, N.; Soda, K. A versatile bacterial enzyme: L-methionine gamma-lyase (1985), Enzyme Microb. Technol., 7, 530-537.
Organisms: Aeromonas sp., Pseudomonas putida
Reaction and mechanism: L-methionine + H2O = methanethiol + NH3 + 2-oxobutanoate (mechanism) [Pseudomonas putida, Aeromonas sp.]
Natural substrates and products: L-methionine -> ? (bacterial metabolism of methionine) [Pseudomonas putida, Aeromonas sp.]
Substrates and products: ethionine -> ? [Pseudomonas putida, Aeromonas sp.]; L-cysteine -> ? [Pseudomonas putida, Aeromonas sp.]; multicatalytic: alpha,gamma-elimination and gamma-replacement reactions of L-methionine and its analogs, alpha, beta-elimination and beta-replacement of L-cysteine and its analogs, deamination and gamma-addition of vinylglycine and deuterium labelling at alpha and beta position of L-methionine and other straight-chain L-amino acids [Pseudomonas putida, Aeromonas sp.]
Cofactors: pyridoxal 5'-phosphate (4 mol per mol of enzyme) [Pseudomonas putida, Aeromonas sp.]
Inhibitors (-): NaBH4 [Aeromonas sp., Pseudomonas putida]
Subunits: tetramer (4 * 43000, SDS-PAGE) [Pseudomonas putida]; tetramer (4 * 41000, SDS-PAGE) [Aeromonas sp.]
Molecular weight: 41000 Da (4 * 41000, SDS-PAGE) [Aeromonas sp.]; 43000 Da (4 * 43000, SDS-PAGE) [Pseudomonas putida]; 149000 Da (gel filtration) [Aeromonas sp.]; 159000 Da [Pseudomonas putida]; 159000 Da (low-angle light-scattering method) [Aeromonas sp.]; 165000 Da (sedimentation equilibrium method) [Pseudomonas putida]

Furuyoshi, S.; Nakayama, T.; Esaki, N.; Takada, H.; Tanaka, H.; Soda, K. Catalytic action of L-methionine gamma-lyase on 4-azaleucine (1987), Agric. Biol. Chem., 51, 3159-3160.
Organisms: Pseudomonas putida
Substrates and products: 2-amino-3-(N,N-dimethylamino)propionic acid -> 2-iminopropionic acid + ? (C-N-bond cleavage)
KM: 18.2 mM for 2-amino-3-(N,N-dimethylamino)propionic acid

Chocat, P.; Esaki, N.; Tanaka, H.; Soda, K. Synthesis of L-selenodjenkolate and its degradation with methionine gamma-lyase (1985), Anal. Biochem., 148, 485-489.
Organisms: Pseudomonas putida
Substrates and products: L-selenodjenkolate -> pyruvate + NH3 + H2Se + formaldehyde
KM: 2.3 mM for L-selenodjenkolate

Soda, K.; Tanaka, H.; Esaki, N. Multifunctional biocatalysis: methionine gamma-lyase (1983), Trends Biochem. Sci., 8, 214-217.
Organisms: Pseudomonas putida
Natural substrates and products: L-methionine -> ? (bacterial metabolism of methionine)
Cofactors: pyridoxal 5'-phosphate (4 mol per mol of enzyme)
Subunits: polymer (x * 40000, x * 48000, disc gel electrophoresis, guanidine hydrochloride)
Molecular weight: 40000 Da (x * 40000, x * 48000, disc gel electrophoresis, guanidine hydrochloride); 48000 Da (x * 40000, x * 48000, disc gel electrophoresis, guanidine hydrochloride); 173000 Da

Ito, S.; Nakamura, T.; Eguchi, Y. Exchange reactions catalyzed by methioninase from Pseudomonas putida (1975), J. Biochem., 78, 1105-1107.
Organisms: Pseudomonas putida
Substrates and products: homocysteine + alkanethiol -> S-alkylhomocysteine (product: corresponding); beta-exchange between cysteine and alkanethiols, exchange reaction between substituents of gamma-carbon of homocysteine and alkanethiols, forming corresponding S-alkylhomocysteine

Tanaka, H.; Imahara, H.; Esaki, N.; Soda, K. Determination of L-cysteine with L-methionine gamma-lyase (1981), Agric. Biol. Chem., 45, 1021-1022.
Organisms: Pseudomonas putida
Substrates and products: L-cysteine -> (not stated)

Esaki, N.; Soda, K. L-methionine gamma-lyase from Pseudomonas putida and Aeromonas (1987), Methods Enzymol., 143, 459-465.
Organisms: Aeromonas sp., Pseudomonas putida
Inhibitors (-): carbonyl reagents [Aeromonas sp., Pseudomonas putida]; hydroxylamine [Aeromonas sp., Pseudomonas putida]; L-Cycloserine [Aeromonas sp., Pseudomonas putida]; N-ethylmaleimide [Aeromonas sp., Pseudomonas putida]; NaBH4 [Aeromonas sp., Pseudomonas putida]; Penicillamine [Aeromonas sp., Pseudomonas putida]; sulfhydryl inhibitors [Aeromonas sp., Pseudomonas putida]
pH stability: 6-9 (stable, at least 3 h) [Pseudomonas putida, Aeromonas sp.]; 6-9 (at 0°C) [Pseudomonas putida, Aeromonas sp.]
Thermal stability: 50 °C (stable up to 30 min) [Pseudomonas putida, Aeromonas sp.]
Stability: significantly inactivated in dilute buffer [Pseudomonas putida, Aeromonas sp.]
Storage: -20°C, pH 7.2, potassium phosphate buffer, 0.1 M, several months [Pseudomonas putida]
Oxidation stability: NaBH4, irreversible inactivation [Pseudomonas putida, Aeromonas sp.]

Faleev, N.G.; Troitskaya, M.V.; Paskonova, E.A.; Saporovskaya, M.B.; Belikov, V.M. L-methionine-gamma-lyase in Citrobacter intermedius cells: Stereochemical requirements with respect to the thiol structure (1996), Enzyme Microb. Technol., 19, 590-593.
Organisms: Citrobacter intermedius
Reaction and mechanism: L-methionine + H2O = methanethiol + NH3 + 2-oxobutanoate (mechanism)
Substrates and products: L-methionine + 2-butylthiol -> S-2-butylhomocysteine; L-methionine + 2-propylthiol -> S-2-propylhomocysteine
Cofactors: pyridoxal 5'-phosphate
Specific activity: 0.26 µmol/min/mg
Purification: partial

Lockwood, B.C.; Coombs, G.H. Purification and characterization of methionine gamma-lyase from Trichomonas vaginalis (1991), Biochem. J., 279, 675-682.
Organisms: Trichomonas vaginalis
Substrates and products: L-ethionine + H2O -> ?
Cofactors: pyridoxal 5'-phosphate
Inhibitors (-): 5,5'-dithiobis(2-nitrobenzoic acid); cycloserine; DL-propargylglycine; hydroxylamine; iodacetamide; p-chloromercuribenzoate; Penicillamine
KM: 0.5 mM for L-ethionine; 4.3 mM for L-methionine
Subunits: tetramer (4 * 43000-45000, SDS-PAGE)
Molecular weight: 160000 Da (gel filtration)
pH optimum: 7.5-8

Tan, Y.; Sun, X.; Xu, M.; An, Z.; Tan, X.; Tan, X.; Han, Q.; Milikovic, D.A.; Yang, M.; Hoffman, R.M. Polyethylene glycol conjugation of recombinant methioninase for cancer therapy (1998), Protein Expr. Purif., 12, 45-52.
Organisms: Pseudomonas putida
Molecular weight: 172000 Da (PEG-conjugated methioninase, native PAGE)
Cloning: PEG conjugated methioninase-expression in Escherichia coli
Purification: purification of recombinant methioninase expressed in Escherichia coli
Application: medicine (cancer therapy)

McKie, A.E.; Edlind, T.; Walker, J.; Mottram, J.C.; Coombs, G.H. The primitive protozoon Trichomonas vaginalis contains two methionine gamma-lyase genes that encode members of the gamma-family of pyridoxal 5 -phosphate-dependent enzymes (1998), J. Biol. Chem., 273, 5549-5556.
Organisms: Trichomonas vaginalis
Substrates and products: L-cysteine + H2O -> ?; L-ethionine + H2O -> ?
Cofactors: pyridoxal 5'-phosphate
KM: 3.6 mM for cysteine (recombinant, MGL2 C116G); 4.3 mM for L-methionine; 6.2 mM for L-ethionine (recombinant MGL2, C116G); 8.5 mM for cysteine (recombinant MGL1); 9.7 mM for cysteine (recombinant MGL1, C113G); 12.2 mM for L-ethionine (recombinant MGL1); 15.2 mM for L-ethionine (recombinant MGL1, C113G); 22.3 mM for cysteine (recombinant MGL2); 37.2 mM for L-ethionine (recombinant MGL2)
Variants: C113G (MGL1, reduced activity towards methionine and homocysteine); C116G (MGL2, reduced activity towards methionine and homocysteine)

Dias, B.; Weimer, B. Purification and characterization of L-methionine gamma-lyase from Brevibacterium linens BL2 (1998), Appl. Environ. Microbiol., 64, 3327-3331.
Organisms: Brevibacterium linens
Protein: BL2
Reaction and mechanism: L-methionine + H2O = methanethiol + NH3 + 2-oxobutanoate (cleavage of C-N bond in addition to C-S, C-Se and C-O bond at beta-position of amino acids by elimination and replacement reactions)
Substrates and products: ethionine -> ?; L-methionine + H2O -> methanethiol + NH3 + 2-oxobutanoate; S-methyl-L-cysteine + H2O -> pyruvate + NH3 + CH3SH
Cofactors: pyridoxal 5'-phosphate
Inhibitors (-): DL-propargylglycine; hydroxylamine; iodoacetate; Penicillamine
KM: 6.12 mM for L-methionine
Subunits: tetramer (4 * 43000, SDS-PAGE)
Molecular weight: 43000 Da (4 * 43000, SDS-PAGE); 170000 Da (gel filtration)
pH optimum: 7.5-8
pH range: 6-8
Temperature optimum: 25 °C
Temperature range: 5-50 °C
pH stability: 6-8 (stable for 24 h)

Hori, H.; Takabayashi, K.; Orvis, L.; Carson, D.A.; Nobori, T. Gene cloning and characterization of Pseudomonas putida L-methionine-alpha-deamino-gamma-mercaptomethane-lyase (1996), Cancer Res., 56, 2116-2122.
Organisms: Pseudomonas putida
Substrates and products: ethionine -> ?
Cofactors: pyridoxal 5'-phosphate
KM: 1 mM for L-methionine
Specific activity: 45.3 µmol/min/mg
Cloning: overexpression in Escherichia coli
Application: medicine (cancer therapy)

Yoshioka, T.; Wada, T.; Uchida, N.; Maki, H.; Yoshida, H.; Ide N.; Kasai, H.; Hojo, K.; Shono, K.; Maekawa, R.; Yagi, S.; Hoffman, R.M.; Sugita, K. Anticancer efficacy in vivo and in vitro, synergy with 5-fluorouracil, and safety of recombinant methioninase (1998), Cancer Res., 58, 2583-2587.
Organisms: Pseudomonas putida
Application: medicine cancer therapy

Sridhar, V.; Xu, M.; Han, Q.; Sun, X.; Tan, Y.; Hoffman, R.M.; Prasad, G.S. Crystallization and preliminary crystallographic characterization of recombinant L-methionine-alpha-deamino-gamma-mercaptomethane lyase (methioninase) (2000), Acta Crystallogr. Sect. D, 56, 1665-1667.
Organisms: Pseudomonas putida
Natural substrates and products: L-methionine + H2O -> methanethiol + NH3 + 2-oxobutanoate
Cofactors: pyridoxal 5'-phosphate
Crystal structure: sitting-drop vapor diffusion, 1.25 M ammonium sulfate in 100 mM MES-HCl, pH 6.0 as reservoir solution, protein solution consists of 10-20 mg/ml METase in 120 mM sodium chloride, 10 mM sodium phosphate, pH 7.2, crystals diffract to at least 2.68 A
Cloning: expression in Escherichia coli
Purification: recombinant rMETase
Names used: rMETase

Takakura, T.; Mitsushima, K.; Yagi, S.; Inagaki, K.; Tanaka, H.; Esaki, N.; Soda, K.; Takimoto, A. Assay method for antitumor L-methionine gamma-lyase: comprehensive kinetic analysis of the complex reaction with L-methionine (2004), Anal. Biochem., 327, 233-240.
Organisms: Pseudomonas putida
Natural substrates and products: L-methionine + H2O -> methanethiol + NH3 + 2-oxobutanoate
Substrates and products: L-ethionine + H2O -> ethanethiol + NH3 + 2-oxobutanoate (60% of activity with L-methinine); L-homoserine -> NH3 + 2-oxobutanoate
Cofactors: pyridoxal 5'-phosphate
KM: 0.2 mM for L-ethionine (37°C, pH 8.0); 1.7 mM for L-methionine (37°C, pH 8.0); 30 mM for L-homoserine (37°C, pH 8.0)
Specific activity: 57 µmol/min/mg
Cloning: expression in Escherichia coli
Purification: recombinant METase
Names used: METase

Yoshimura, M.; Nakano, Y.; Koga, T. L-Methionine-gamma-lyase, as a target to inhibit malodorous bacterial growth by trifluoromethionine (2002), Biochem. Biophys. Res. Commun., 292, 964-968.
Organisms: Porphyromonas gingivalis
Protein: black-pigmented anaerobe strongly implicated as a major pathogen in adult periodontitis, growth of Porphyromonas gingivalis is inhibited by L-trifluoromethionine
Natural substrates and products: L-methionine + H2O -> methanethiol + NH3 + 2-oxobutanoate
Cofactors: pyridoxal 5'-phosphate
Cloning: cloning of mgl gene
Names used: L-methionine-alpha-deamino-gamma-mercaptomethane-lyase; METase

Spallholz, J.E.; Palace, V.P.; Reid, T.W. Methioninase and selenomethionine but not Se-methylselenocysteine generate methylselenol and superoxide in an in vitro chemiluminescent assay: implications for the nutritional carcinostatic activity of selenoamino acids (2004), Biochem. Pharmacol., 67, 547-554.
Organisms: Trichomonas vaginalis
Natural substrates and products: L-methionine + H2O -> methanethiol + NH3 + 2-oxobutanoate
Substrates and products: Se-methylselenocysteine -> ?; selenoethionine + H2O -> ethylselenol + NH3 + 2-oxobutanoate; selenomethionine + H2O -> methylselenol + NH3 + 2-oxobutanoate
Cloning: expression in Escherichia coli

Inoue, H.; Inagaki, K.; Adachi, N.; Tamura, T.; Esaki, N.; Soda, K.; Tanaka, H. Role of tyrosine 114 of L-methionine gamma-lyase from Pseudomonas putida (2000), Biosci. Biotechnol. Biochem., 64, 2336-2343.
Organisms: Pseudomonas putida
Natural substrates and products: L-methionine + H2O -> methanethiol + NH3 + 2-oxobutanoate
Substrates and products: L-ethionine + H2O -> ethanethiol + NH3 + 2-oxobutanoate; L-methionine sulfone -> ?; L-vinylglycine -> ?; O-acetyl-L-homoserine -> ?; S-ethyl-L-cysteine -> ?; S-methyl-L-cysteine -> ?
Cofactors: pyridoxal 5'-phosphate
KM: 0.27 mM for L-ethionine (37°C, pH 8.0); 0.4 mM for S-methyl-L-cysteine (37°C, pH 8.0); 0.48 mM for S-ethyl-L-cysteine (37°C, pH 8.0); 0.9 mM for L-methionine (37°C, pH 8.0); 2.22 mM for O-acetyl-L-homoserine (37°C, pH 8.0); 7.22 mM for L-Vinylglycine (37°C, pH 8.0); 8.22 mM for L-methionine sulfone (37°C, pH 8.0)
kcat: for S-methyl-L-cysteine (37°C, pH 8.0); for S-ethyl-L-cysteine (37°C, pH 8.0); 0.017 s-1 for L-ethionine (37°C, pH 8.0); 0.17 s-1 for L-methionine (37°C, pH 8.0); 5.53 s-1 for S-methyl-L-cysteine (37°C, pH 8.0); 5.79 s-1 for S-ethyl-L-cysteine (37°C, pH 8.0); 33.4 s-1 for L-ethionine (37°C, pH 8.0); 40.4 s-1 for L-methionine sulfone (37°C, pH 8.0); 44.4 s-1 for L-Vinylglycine (37°C, pH 8.0); 48.6 s-1 for L-methionine (37°C, pH 8.0); 78 s-1 for O-acetyl-L-homoserine (37°C, pH 8.0)
Variants: Y114F (0.1% of wild-type kcat for L-methionine)
Cloning: expression in Escherichia coli
Purification: recombinant L-methionine gamma-lyase

Abu-Seidah, A.A.; Youssef, M.S. Characterization of L-methionine g-lyase from Cladosporium cladosporioides (2001), Bull. Fac. Sci. Assiut University, D: Botany, 30, 83-91.
Organisms: Cladosporium cladosporioides
Natural substrates and products: L-methionine + H2O -> methanethiol + NH3 + 2-oxobutanoate
Metals and ions: Co2+ (stimulation); Fe2+ (stimulation); Mg2+ (stimulation); Mn2+ (stimulation)
Inhibitors (-): Cu2+; cysteine; glutathione; Ni2+
KM: 11.6 mM for L-methionine
pH optimum: 9
Temperature optimum: 30 °C
Stability: thermolabile

Sun, X.; Yang, Z.; Li, S.; Tan, Y.; Zhang, N.; Wang, X.; Yagi, S.; Yoshioka, T.; Takimoto, A.; Mitsushima, K.; Suginaka, A.; Frenkel, E.P.; Hoffman, R.M. In vivo efficacy of recombinant methioninase is enhanced by the combination of polyethylene glycol conjugation and pyridoxal 5'-phosphate supplementation (2003), Cancer Res., 63, 8377-8383.
Organisms: Pseudomonas putida
Natural substrates and products: L-methionine + H2O -> methanethiol + NH3 + 2-oxobutanoate
Cofactors: pyridoxal 5'-phosphate
Stability: plasma half-life of polyethylene glycolylated rMETase in mice increases from 2 h for naked rMETase to 38 h for polyethylene glycolylated rMETase
Purification: recombinant rMETase
Application: medicine (rMETase is an enzyme active in preclinical mouse models of human cancer)
Names used: rMETase

Motoshima, H.; Inagaki, K.; Kumasaka, T.; Furuichi, M.; Inoue, H.; Tamura, T.; Esaki, N.; Soda, K.; Tanaka, N.; Yamamoto, M.; Tanaka, H. Crystal structure of the pyridoxal 5'-phosphate dependent L-methionine gamma-lyase from Pseudomonas putida (2000), J. Biochem., 128, 349-354.
Organisms: Pseudomonas putida
Natural substrates and products: L-methionine + H2O -> methanethiol + NH3 + 2-oxobutanoate
Cofactors: pyridoxal 5'-phosphate
Crystal structure: hanging-drop vapor diffusion, protein solution containing 10-20 mg/ml protein in 20 mM sodium phosphate, pH 7.2, 0.5 mM pyridoxal 5'-phosphate and 0.5% 2-mercaptoethanol is equilibrated against a reservoir solution consisting of 15% polyethylene glycol 6000, 250 mM NaCl, 200 mM MES-NaOH, pH 6.5, 0.5 mM pyridoxal 5'-phosphate and 0.5% 2-mercaptoethanol, crystals grow at room temperatur within 1 week, crystals diffract to 1.7 A
Names used: MGL

Tokoro, M.; Asai, T.; Kobayashi, S.; Takeuchi, T.; Nozaki, T. Identification and characterization of two isoenzymes of methionine gamma-lyase from Entamoeba histolytica: a key enzyme of sulfur-amino acid degradation in an anaerobic parasitic protist that lacks forward and reverse trans-sulfuration pathways (2003), J. Biol. Chem., 278, 42717-42727.
Organisms: Entamoeba histolytica
Protein: metg (Q86D27), metg (Q86D28) (metg (Q86D27): isoenzyme 2; metg (Q86D28): isoenzyme 1)
Natural substrates and products: L-methionine + H2O -> methanethiol + NH3 + 2-oxobutanoate
Substrates and products: DL-homocysteine + H2O -> 2-oxobutanoate + NH3 + H2S (112% of activity with L-methionine); DL-homocysteine + H2O -> 2-oxobutanoate + NH3 + H2S (294% of EhMGL1 activity with L-methionine); DL-homocysteine + H2O -> hydrogen sulfide + NH3 + 2-oxobutanoate; L-cysteine + H2O -> sulfide + NH3 + pyruvate (160% of EhMGL1 activity with L-methionine); L-cysteine + H2O -> sulfide + NH3 + pyruvate (20% of activity with L-methionine); L-methionine + H2O -> methanethiol + NH3 + 2-oxobutanoate (181% of EhMGL1 activity with L-methionine); O-acetyl-L-serine + H2O -> 2-oxopropanoate + NH3 + acetate (11% of activity with L-methionine); O-acetyl-L-serine + H2O -> 2-oxopropanoate + NH3 + acetate (34% of EhMGL1 activity with L-methionine)
Inhibitors (-): DL-propargylglycine (irreversible slow-binding inhibition)
Ki: 0.035 mM for DL-propargylglycine
KM: 0.94 mM for L-methionine (36°C, pH 6.8, recombinant EhMGL1); 1.87 mM for DL-homocysteine (36°C, pH 6.8, recombinant EhMGL2); 1.9 mM for L-methionine (36°C, pH 6.8, recombinant EhMGL2); 3.4 mM for DL-homocysteine (36°C, pH 6.8, recombinant EhMGL1)
Specific activity: 0.36 µmol/min/mg (recombinant EhMGL1); 0.44 µmol/min/mg (recombinant EhMGL2)
Localisation: cytosol
Subunits: tetramer (4 * 43300, SDS-PAGE, immunoblot, native and recombinant EhMGL1 form homotetramers); tetramer (4 * 43700, SDS-PAGE, immunoblot, native and recombinant EhMGL2 form homotetramers)
Molecular weight: 43300 Da (4 * 43300, SDS-PAGE, immunoblot, native and recombinant EhMGL1 form homotetramers); 43700 Da (4 * 43700, SDS-PAGE, immunoblot, native and recombinant EhMGL2 form homotetramers); 171000-177000 Da (gel filtration, native and recombinant EhMGL1); 171000-177000 Da (gel filtration, native and recombinant EhMGL2)
pH optimum: 7; 7.7
pH range: 5.6-8.2 (approx. 14% of maximal activity at pH 5.6, approx. 10% of maximal activity at pH 8.2); 5.6-8.2 (approx. 55% of maximal activity at pH 5.6, approx. 95% of maximal activity at pH 8.2)
pI: 5.9 (two-dimensional PAGE, recombinant EhMGL1); 6 (two-dimensional PAGE, native EhMGL1); 6.5 (two-dimensional PAGE, recombinant EhMGL2); 6.7 (two-dimensional PAGE, native EhMGL2)
Cloning: expression of EhMGL1 in Escherichia coli; expression of EhMGL2 in Escherichia coli
Purification: recombinant EhMGL1; recombinant EhMGL2
Names used: EhMGL1 (methionine gamma-lyase isoenzyme 1); EhMGL2 (methionine gamma-lyase isoenzyme 2)

Alferov, K.V.; Faleev, N.G.; Khurs, E.N.; Zhukov, Y.N.; Khomutov, R.M. A phosphinic analogue of methionine is a substrate of L-methionine-gamma-lyase and induces the synthesis of the enzyme in Citrobacter intermedius cells (2002), Mendeleev Commun., 1, 2-3.
Organisms: Citrobacter intermedius
Substrates and products: 1-amino-3-(methylthio)propylphosphinic acid + H2O -> 1-oxopropylphosphinic acid + methanethiol + NH3; L-methionine + H2O -> methanethiol + NH3 + 2-oxobutanoate
Cofactors: pyridoxal 5'-phosphate
KM: 1.13 mM for L-methionine (30°C); 1.25 mM for 1-amino-3-(methylthio)propylphosphinic acid (30°C)

Mamaeva, D.V.; Morozova, E.A.; Nikulin, A.D.; Revtovich, S.V.; Nikonov, S.V.; Garber, M.B.; Demidkina, T.V. Structure of Citrobacter freundii L-methionine gamma-lyase (2005), Acta Crystallogr. Sect. F, 61, 546-549.
Organisms: Citrobacter freundii
Natural substrates and products: L-methionine + H2O -> methanethiol + NH3 + 2-oxobutanoate
Cofactors: pyridoxal 5'-phosphate
Subunits: tetramer (alpha4, crystal structure)
Molecular weight: 200000 Da
Names used: L-methionine gamma-lyase; MGL

Amarita, F.; Yvon, M.; Nardi, M.; Chambellon, E.; Delettre, J.; Bonnarme, P. Identification and functional analysis of the gene encoding methionine-gamma-lyase in Brevibacterium linens (2004), Appl. Environ. Microbiol., 70, 7348-7354.
Organisms: Brevibacterium linens
Protein: mgl (Q5MQ31) (ATCC 9175)
Natural substrates and products: L-methionine + H2O -> methanethiol + NH3 + 2-oxobutanoate
Cofactors: pyridoxal 5'-phosphate
Variants: delta-mgl knock-out mutant, results in a 62% decrease in thiol-producing activity and a 97% decrease in total volatile sulfur compounds production
Molecular weight: 43000 Da (SDS-PAGE); 44670 Da (calculated from amino acid sequence)
Cloning: expression in Escherichia coli
Application: nutrition (the enzymatic degradation of L-methionine and subsequent formation of volatile sulfur compounds is believed to be essential for flavour development in cheese. Overproduction of Brevibacterium linens methionine-gamma-lyase in bacteria such as lactic acid bacteria can be a more efficient way to increase cheese flavour of some cheeses, among others, cheddar, than the addition of Brevibacterium linens cells or extracts, which is not successful in enhancing cheese flavour)
Names used: methionine-gamma-lyase; MGL

Takakura, T.; Ito, T.; Yagi, S.; Notsu, Y.; Itakura, T.; Nakamura, T.; Inagaki, K.; Esaki, N.; Hoffman, R.M.; Takimoto, A. High-level expression and bulk crystallization of recombinant L-methionine gamma-lyase, an anticancer agent (2006), Appl. Microbiol. Biotechnol., 70, 183-192.
Organisms: Pseudomonas putida
Natural substrates and products: L-methionine + H2O -> methanethiol + NH3 + 2-oxobutanoate
Specific activity: 54 µmol/min/mg (crystals); 57 µmol/min/mg (purified recombinant enzyme)
Subunits: tetramer (4 * 42000, SDS-PAGE, gel filtration)
Molecular weight: 42000 Da (4 * 42000, SDS-PAGE, gel filtration); 160000 Da (gel filtration)
Stability: the purified enzyme can be stored at -80°C for several months with no significant loss of activity
Cloning: expression in Escherichia coli
Application: drug development (endotoxins cause fever in humans and must be eliminated from biopharmaceuticals intended for parenteral administration which are produced by Escherichia coli. Endotoxins can be drastically removed by anion-exchange column chromatography. Thus, the combination of crystallization and anion-exchange column chromatography is suitable for purification of the enzyme)
Names used: L-methionine gamma-lyase; METase

Fukamachi, H.; Nakano, Y.; Okano, S.; Shibata, Y.; Abiko, Y.; Yamashita, Y. High production of methyl mercaptan by L-methionine-alpha-deamino-gamma-mercaptomethane lyase from Treponema denticola (2005), Biochem. Biophys. Res. Commun., 331, 127-131.
Organisms: Porphyromonas gingivalis, Treponema denticola
Protein: ATCC 35405 [Treponema denticola]
Natural substrates and products: L-methionine + H2O -> methanethiol + NH3 + 2-oxobutanoate [Porphyromonas gingivalis, Treponema denticola]
Substrates and products: L-homocysteine + H2O -> hydrogen sulfide + NH3 + 2-oxobutanoate [Treponema denticola]
KM: 0.55 mM for L-methionine [Treponema denticola]
Specific activity: 36.6 µmol/min/mg [Treponema denticola]
Molecular weight: 43500 Da (SDS-PAGE) [Treponema denticola]
Cloning: expression in Escherichia coli [Treponema denticola]
Application: drug development (methyl mercaptan may not only cause oral malodour but also play an important role in the pathogenicity of Treptonema denticola. The enzyme may be an exploitable target for novel chemotherapeutic drugs. An inhibitor of METase may represent a new class of compounds with the potential for preventing and treating oral malodor) [Treponema denticola]
Names used: L-methionine-alpha-deamino-gamma-mercaptomethane lyase [Porphyromonas gingivalis, Treponema denticola]; METase [Porphyromonas gingivalis, Treponema denticola]

Yang, Z.; Sun, X.; Li, S.; Tan, Y.; Wang, X.; Zhang, N.; Yagi, S.; Takakura, T.; Kobayashi, Y.; Takimoto, A.; Yoshioka, T.; Suginaka, A.; Frenkel, E.P.; Hoffman, R.M. Circulating half-life of PEGylated recombinant methioninase holoenzyme is highly dose dependent on cofactor pyridoxal-5'-phosphate (2004), Cancer Res., 64, 5775-5778.
Organisms: Mus musculus
Natural substrates and products: L-methionine + H2O -> methanethiol + NH3 + 2-oxobutanoate
Cofactors: pyridoxal 5'-phosphate (increases the half-life of methoxypolyethylene glycol succinimidyl glutarate 5000 treated recombinant METase holoenzyme in a dose-dependent manner)
Specific activity: 44 µmol/min/mg (methoxypolyethylene glycol succinimidyl glutarate 5000 treated recombinant METase)
Application: medicine (recombinant METase targets the elevated methionine dependence of tumor cells and arrests their growth as well as makes tumors more sensitive to standard chemotherapy agents. The combination of methoxypolyethylene glycol succinimidyl glutarate 5000 recombinant METase treatment with pyridoxal-5'-phosphate infusion suggests an effective clinical strategy for long-term methionine depletion to arrest cancer growth)
Names used: METase; methioninase

Takakura, T.; Takimoto, A.; Notsu, Y.; Yoshida, H.; Ito, T.; Nagatome, H.; Ohno, M.; Kobayashi, Y.; Yoshioka, T.; Inagaki, K.; Yagi, S.; Hoffman, R.M.; Esaki, N. Physicochemical and pharmacokinetic characterization of highly potent recombinant L-methionine gamma-lyase conjugated with polyethylene glycol as an antitumor agent (2006), Cancer Res., 66, 2807-2814.
Organisms: Mus musculus
Natural substrates and products: L-methionine + H2O -> methanethiol + NH3 + 2-oxobutanoate
Cofactors: pyridoxal 5'-phosphate
Specific activity: 11 µmol/min/mg (after treatment with PEG); 40 µmol/min/mg (after DEAE-Sepharose FF); 40 µmol/min/mg (after diafiltration); 40 µmol/min/mg (after Sephacryl S-200 HR); 41 µmol/min/mg (after DTT treatment); 57 µmol/min/mg (after concentration)
Molecular weight: 42560 Da (METase, mass spectrometry); 42630 Da (METase, calculated from amino acid sequence); 77510 Da (DTT-treated PEG-METase, mass spectrometry); 82500 Da (DTT-treated PEG-METase, calculated from amino acid sequence); 82500 Da (DTT-untreated PEG-METase, mass spectrometry); 86700 Da (DTT-untreated PEG-METase, calculated from amino acid sequence)
Stability: the purified highly potent PEG-METase can be stored at -80°C for several months with no significant loss of activity
Application: medicine (PEG treated METase is a potential anticancer agent that can deplete L-methionine from plasma. DTT-treated PEG-METase can be produced on a large scale in sufficient quality for therapeutic use)
Names used: L-methionine gamma-lyase; METase